Reaction: formaldehyde (MNXM1364673) + Reduced electron-transferring flavoprotein (MNXM162270) + methylamine (MNXM255) = Electron-transferring flavoprotein (MNXM2228) + dimethylamine (MNXM796) + H2O (WATER)
Not balanced or not checked.

The same reaction in each source database:
- KEGG: Dimethylamine + H2O + Electron-transferring flavoprotein <=> Methylamine + Formaldehyde + Reduced electron-transferring flavoprotein
- ModelSEED: H2O + (CH3)2NH + Electron-transferring flavoprotein = Formaldehyde + Methanamine + Reduced electron-transferring flavoprotein

Names: dimethylamine:electron-transferring flavoprotein oxidoreductase; R01588; dimethylamine dehydrogenase
EC numbers: 1.5.8.1 (dimethylamine dehydrogenase)
Source identifiers: KEGG R01588, ModelSEED rxn06020
MetaNetX MNXR107072
